MNXR202440: reaction in the MetaNetX namespace

Reaction: L-aspartate [side 1] + L-phenylalanine [side 2] = L-aspartate [side 2] + L-phenylalanine [side 1]
Mass and charge balanced. Transport between compartments.
Compounds:
- L-aspartate (MNXM1364497; chebi:29991), C4H6NO4, charge -1, SMILES [NH3+][C@@H](CC(=O)[O-])C(=O)[O-]
- L-phenylalanine (MNXM741664; chebi:58095), C9H11NO2, charge 0, SMILES [NH3+][C@@H](CC1=CC=CC=C1)C(=O)[O-]

The same reaction in each source database:
- Rhea 76327: L-aspartate(in) + L-phenylalanine(out) = L-aspartate(out) + L-phenylalanine(in)
